Regulon: S15 regulon
Species: Shewanella frigidimarina NCIMB 400
Database: RegPrecise 3
Biological process: Ribosome biogenesis
Regulator family: RF00114
Regulog: S15 - Shewanellaceae
Regulator type: RNA regulatory element
Size: 1 genes in 1 operons
Method: comparative genomics reconstruction; positions are relative to the first gene's start codon

Regulated operons:
Operon rpsO
  Element: ACTCTGGCTGAGTTA... at -56 (score 96.2)
  rpsO (Sfri_0993): SSU ribosomal protein S15p (S13e)
